Pathway: IMP biosynthesis via de novo pathway
Organism: Laribacter hongkongensis (strain HLHK9)

Class: Purine metabolism

Sub-pathway: 5-amino-1-(5-phospho-D-ribosyl)imidazole from N(2)-formyl-N(1)-(5-phospho-D-ribosyl)glycinamide
Step 2 of 2: Phosphoribosylformylglycinamidine cyclo-ligase, gene purM (LHK_00508), UniProt C1DC84, EC 6.3.3.1
  2-formamido-N(1)-(5-O-phospho-beta-D-ribosyl)acetamidine + ATP = 5-amino-1-(5-phospho-beta-D-ribosyl)imidazole + ADP + phosphate + H(+) [RHEA:23032]
  Location: Cytoplasm
  Evidence for the pathway: by sequence model

Sub-pathway: 5-formamido-1-(5-phospho-D-ribosyl)imidazole-4-carboxamide from 5-amino-1-(5-phospho-D-ribosyl)imidazole-4-carboxamide (10-formyl THF route)
Step 1 of 1: Bifunctional purine biosynthesis protein PurH, gene purH (LHK_03208), UniProt C1D6F1, EC 2.1.2.3, 3.5.4.10
  (6R)-10-formyltetrahydrofolate + 5-amino-1-(5-phospho-beta-D-ribosyl)imidazole-4-carboxamide = 5-formamido-1-(5-phospho-D-ribosyl)imidazole-4-carboxamide + (6S)-5,6,7,8-tetrahydrofolate [RHEA:22192]
  IMP + H2O = 5-formamido-1-(5-phospho-D-ribosyl)imidazole-4-carboxamide [RHEA:18445]
  Evidence for the pathway: by sequence model

Sub-pathway: IMP from 5-formamido-1-(5-phospho-D-ribosyl)imidazole-4-carboxamide
Step 1 of 1: Bifunctional purine biosynthesis protein PurH, gene purH (LHK_03208), UniProt C1D6F1, EC 2.1.2.3, 3.5.4.10
  (6R)-10-formyltetrahydrofolate + 5-amino-1-(5-phospho-beta-D-ribosyl)imidazole-4-carboxamide = 5-formamido-1-(5-phospho-D-ribosyl)imidazole-4-carboxamide + (6S)-5,6,7,8-tetrahydrofolate [RHEA:22192]
  IMP + H2O = 5-formamido-1-(5-phospho-D-ribosyl)imidazole-4-carboxamide [RHEA:18445]
  Evidence for the pathway: by sequence model
